Organism: Pseudomonas aeruginosa PAO1
Source: PAMDB

Proteins:
Branched-chain-amino-acid aminotransferase (ilvE, PA5013); Alanine racemase, catabolic (dadX, PA5302); Alanine racemase, biosynthetic (alr, PA4930)

Metabolites:
pyruvate; L-alanine; D-alanine; 2-oxoglutarate; L-valine; L-glutamate; 3-methyl-2-oxobutanoate

Pathway: alanine biosynthesis I (ALANINE-VALINESYN-PWY)